Tryptophan 5-hydroxylase 1 (TPH1, UniProt P17752)

Organism: Homo sapiens
Cofactors: Fe2+
EC: 1.14.16.4

Reactions catalysed:
L-Tryptophan + Tetrahydrobiopterin + Oxygen => 5-Hydroxy-L-tryptophan + 4a-Hydroxytetrahydrobiopterin